C1y-C6a:O2x+*-*+O6a:C1y+O1a-C1c+O6a; O2x-O1a:C1y-*:C1y-C1y
KEGG reaction class RC03292 (atom-type changes at the reaction centre, the different atoms and the matched atoms)

[Substrate-product pairs]
  3,6-Anhydro-alpha-L-galactopyranose / 3,6-Anhydro-L-galactonate

[Reactions]
  3,6-Anhydro-alpha-L-galactopyranose + NAD+ + H2O <=> 3,6-Anhydro-L-galactonate + NADH + H+ (R10861)
  3,6-Anhydro-alpha-L-galactopyranose + NADP+ + H2O <=> 3,6-Anhydro-L-galactonate + NADPH + H+ (R10862)

[Pathways]
  Pentose and glucuronate interconversions (rn00040)
  Microbial metabolism in diverse environments (rn01120)

[Orthologs]
  3,6-anhydro-alpha-L-galactose dehydrogenase [EC:1.2.1.92] (K20548)
